Ribosome-associated quality control

Organism: Homo sapiens
Source: Reactome R-HSA-9948299; GO: rescue of stalled cytosolic ribosome (GO:0072344)

Part of: Translation
Contains the pathways:
- Ribosome Quality Control (RQC) complex extracts and degrades nascent peptide
- ZNF598 and the Ribosome-associated Quality Trigger (RQT) complex dissociate a ribosome stalled on a no-go mRNA
- PELO:HBS1L and ABCE1 dissociate a ribosome on a non-stop mRNA

Features such as damaged nucleotides, strong secondary structure, presence of stretches of more than four uninterrupted AAA codons in a mRNA coding region (designated a no-go mRNA) or the absence of a stop codon in a mRNA (a non-stop mRNA) can cause a ribosome to stall during translation and the stalled ribosome can cause collisions with trailing ribosomes on the mRNA (reviewed in Joazeiro 2017, Eisenack and Trentini 2022, Filbeck et al. 2022, McGirr et al. 2025).
In cases in which the ribosome stalls internally on the mRNA and a 3' region of the mRNA protrudes from the ribosome, ZNF598, a ubiquitin E3 ligase that is the homolog of yeast HEL2, binds the ribosome (Garzia et al. 2017, Juszkiewicz and Hegde 2017, Sundaramoorthy et al. 2017) and catalyzes the lysine-63 (K63) linked ubiquitination of the 40S subunit ribosomal proteins eS10 (RPS10) at residues K138 and K139 and uS10 (RPS20) at residues K4 and K8 to initiate splitting of the 40S and 60S ribosomal subunits (Juszkiewicz and Hegde 2017, Sundaramoorthy et al. 2017, Garzia et al. 2017, Juszkiewicz et al. 2018, Narita et al. 2022, Miścicka et al. 2024, also inferred from yeast homologs in Matsuo et al. 2017, Sitron et al. 2017, Ikeuchi et al. 2019, reviewed in Ford et al. 2024). RACK1 then stabilizes the interface between the 40S subunits of the collided ribosomes to enable the ubiquitination of ribosomal proteins by ZNF598 (Sundaramoorthy et al. 2017). RACK1 is also required for the recruitment of EDF1 which has been proposed by structural studies to stabilize the collision interface through a conserved KKW motif and an alpha-helical segment that clamps the mRNA (Sinha et al. 2020). Additionally, EDF1 recruits the 4EHP-GIGYF2 complex to the collided ribosome to mediate translational repression of aberrant mRNAs (Sinha et al. 2020, Juszkiewicz et al. 2020), a mechanism which can also be initiated by ZNF598 (Hickey et al. 2020).
The ASCC2 subunit (Narita et al. 2022) of the ribosome quality control trigger complex (ASCC, ASC-1 complex, ASCC2:ASCC3:TRIP4, homologue of the RQT complex in yeast) binds K63-linked polyubiquitin conjugated to the 40S protein uS10 (Hashimoto et al. 2020, Juszkiewicz et al. 2020, Narita et al. 2022, and inferred from yeast homologs in Matsuo et al. 2023). The ASCC3 subunit of the RQT complex splits stalled 80S ribosomes with K63-polyubiquitinated uS10 into 60S and 40S subunits (Hashimoto et al. 2020, Juszkiewicz et al. 2020, Narita et al. 2022, Miścicka et al. 2024) apparently by exerting a pulling force on the mRNA (inferred from the yeast homolog Slh1 in Best et al. 2023). The peptidyl-tRNA remains bound in the 60S subunit, with the tRNA positioned in the P site. The problematic mRNA dissociates after splitting and is thought to be degraded at this time. In the case of collided yeast ribosomes, the mRNA is first endonucleolytically cleaved and the cleavage products are exonucleolytically degraded by XRN1 and the exosome (Ikeuchi et al. 2019).
Non-stop mRNAs result in ribosomal stalls proximal to the 3' end of the mRNA, which are resolved by a distinct pathway. In this case, a complex comprising PELO, a paralog of the ribosome release factor eRF1, and HBS1L:GTP, a paralog of the ribosome release factor eRF3:GTP, binds the stalled ribosome near the subunit interface and the mRNA entry site (Shao et al. 2013, and inferred from human PELO:HBS1L and rabbit ribosomes in Pisareva et al. 2011, inferred from yeast homologs DOM34:HBS1 in Shoemaker et al. 2010, Tsuboi et al. 2012, Guydosh and Green 2014, reviewed in Franckenberg et al. 2012). PELO:HBS1L preferentially acts on ribosomes that are bound to mRNAs that have fewer than 12 nucleotides extending 3' of the ribosomal P site (Pisareva et al. 2011).
HBS1L hydrolyzes GTP and dissociates from PELO and the ribosome, exposing a site on PELO to which ABCE1 binds. ABCE1 then hydrolyzes ATP to cause a conformational change that splits the ribosome into 40S and 60S subunits (Shao et al. 2013, Shao and Hegde 2014, and inferred from the yeast homologs DOM34:HBS1 and archaeal homologs in Becker et al. 2012, inferred from the yeast homologs in Saito et al. 2013). ABCE1 and possibly the mRNA remain bound to the 40S ribosomal subunit, while the peptidyl-tRNA remains bound to the 60S ribosomal subunit as in the ASCC-mediated rescue pathway (Becker et al. 2012, reviewed in Franckenberg et al. 2012).
At this stage of either pathway, the 40S subunit can be deubiquitinated [by OTUD3, USP21, or USP10] which may be necessary to license the 40S for further rounds of translation (Garshott et al. 2020, Meyer et al. 2020). In contrast, the 60S-peptidyl-tRNA complex requires additional steps to extract and destroy the nascent polypeptide before the 60S subunit can be recycled.
NEMF (the human homolog of yeast RQC2) binds the exposed peptidyl-tRNA of the isolated 60S ribosomal subunit produced by either the RQT complex or ABCE1 and transfers alanine residues from aminoacyl tRNAs to the C-terminus of the nascent peptide, a process termed Carboxy-terminal Alanine and Threonine tailing (CAT-tailing) after the alanine and threonine tails observed in yeast (Udagawa et al. 2021, Thrun et al. 2021, inferred from the yeast homolog RQC2 in Shen et al. 2015, Kostova et al. 2017, Osuna et al. 2017). Structures of CAT-tailing intermediates in yeast indicate that RQC2 positions an aminoacyl-tRNA in the A site of the 60S subunit and eIF5A enables peptidyl transfer (Shen et al. 2015, Tesina et al. 2023).
The alanine C-terminal tails are believed to push the nascent peptide through the exit tunnel of the 60S ribosomal subunit to expose lysine residues for K48-linked ubiquitination by Listerin (LTN1), however alanine tails can cause aggregation of nascent peptides (Udagawa et al. 2021, and inferred from yeast homologs in Yonashiro et al. 2016). The alanine tails can also act as degrons by binding the CRL2-KHDC10 ubiquitin E3 ligase complex (Thrun et al. 2021, Patil et al. 2023) or the RCHY1 (PIRH2) ubiquitin E3 ligase (Thrun et al. 2021, Patil et al. 2023, Wang et al. 2023) CRL2-KHDC10 and RCHY1 ubiquitinate the nascent peptide using K48 polyubiquitin linkages, targeting the nascent peptide for destruction by the 26S proteasome.
Listerin (LTN1, also called RKR1 in yeast), a ubiquitin E3 ligase, is also capable of catalyzing the K48-linked ubiquitination of the nascent peptide after NEMF recruits LTN1 to the 60S ribosomal subunit (Shao et al. 2015). The N-terminal region of LTN1 contacts the 60S ribosomal subunit and NEMF while the C-terminal region of LTN1 binds the 60S ribosomal subunit near the exit tunnel (Shao et al. 2015, inferred from yeast homologs in Lyumkis et al. 2014). TCF25 (the homolog of RQC1 in yeast) interacts with LTN1 (inferred from yeast homologs in Defenouillère et al. 2013).
LTN1 ubiquitinates exposed lysine residues on the nascent peptide after the residues have emerged from the exit tunnel of the 60S ribosomal subunit (Osuna et al. 2017, Kuroha et al. 2018, Abaeva et al. 2025, inferred from yeast homologs in Bengtson and Joazeiro 2010, Shao et al. 2013, Shao and Hegde 2014, reviewed in Mishra et al. 2021). TCF25, the human homolog of RQC1 in yeast, interacts with the RING domain of LTN1 to orient the ubiquitin substrate molecules to produce lysine-48 (K48) linkages in the polyubiquitin product (Kuroha et al. 2018, Abaeva et al. 2025).
A hexamer of VCP subunits plus a heterodimer of UFDL1 (UFD1) and NPLOC4 bind polyubiquitin that contains lysine-48 linkages (K48polyUb) and is conjugated to the nascent peptide emerging from the exit tunnel of the 60S ribosomal subunit (Tsuchiya et al. 2017, Sato et al. 2019, Williams et al. 2023, and inferred from CDC48, the yeast orthologue of VCP, in Brandman et al. 2012, Defenouillère et al. 2013, Verma et al. 2013). In yeast, the Npl4:Ufd1 heterodimer (homolog of NPLOC4:UFD1L) acts as an adapter that binds K48-linked polyubiquitin and inserts it into the pore of the VCP hexamer (inferred from rat p97 and Ufd1:Npl4 in Meyer et al. 2000, reviewed in Meyer and van den Boom 2023).
ANKZF1, which interacts with VCP, cleaves the C-terminal 3 nucleotides, CCA, of the tRNA in the peptidyl-tRNA bound to the 60S ribosomal subunit, yielding a free tRNA and the nascent peptide covalently bound to the CCA sequence (Verma et al. 2018, Yip et al. 2019, and inferred from the yeast homolog, VMS1, in Verma et al. 2018, Yip et al. 2019). In yeast, Arb1 (mammalian ABCF2) occupies the E-site of the collided ribosome, extending a domain towards the peptidyl-tRNA that may help position it for release by Vms1/ANKZF1 (SU et al. 2019).
The VCP hexamer then extracts the ubiquitinated nascent peptide from the 60S ribosomal subunit. Six subunits of VCP surround the substrate protein, which is located in the central pore of the hexamer. Hydrolysis of ATP by a subunit causes it to disengage from the hexamer. Release of ADP and binding of ATP causes the subunit to rebind the hexamer more proximally to the 60S ribosomal subunit (reviewed in Meyer and van den Boom 2023). The result is a ratcheting effect that withdraws the nascent peptide from the 60S subunit. The extracted nascent peptide remains bound to the ribosome-associated quality control complex (RQC complex, LTN1:NEMF:TCF25:VCP hexamer) which dissociates from the 60S ribosomal subunit and escorts the nascent peptide to the proteasome (inferred from yeast homologs in Defenouillère et al. 2017). The region of the nascent peptide that is unfolded by the VCP hexamer is able to enter the proteasome, resulting in degradation of the nascent peptide (inferred from the yeast homolog CDC48 in Olszewski et al. 2019). After removal of the ubiquitinated nascent peptide and tRNA, and mRNA, the 60S subunit is able to be re-used in translation. The 40 S subunit is deubiquitinated by OTUD3 and USP21.
Evidence (PubMed): 26943317, 23667253, 25349383, 25578875, 32011234, 23358411, 36801861, 39661518, 37676773, 32657267, 35452614, 32099016, 38949989, 33406423, 31836717, 40169231, 23178123, 36627279, 28718767, 28685749, 31189955, 23031510, 38366554, 36736315, 33909987, 21448132, 36302773, 31981475, 28298488, 36825201, 28715909, 28223409, 23685075, 31011209, 28751611, 25132172, 20947765, 25554787, 32569528, 32726578, 28525741, 30244831, 32744497, 23479637, 22358840, 10811609, 24581494, 28132843, 28065601, 37120596, 29632312, 28757607, 32579943, 30293783, 22503425, 20835226, 30609991, 30675527, 36660423, 34590243, 36804914

Participating genes (sub-pathways included) (149): ABCE1, ADRM1, ANKZF1, ASCC2, ASCC3, CUL2, ELOB, ELOC, FAU, HBS1L, J01866, KLHDC10, LTN1, M11167, NEMF, NPLOC4, PELO, PSMA1, PSMA2, PSMA3, PSMA4, PSMA5, PSMA6, PSMA7, PSMB1, PSMB2, PSMB3, PSMB4, PSMB5, PSMB6, PSMB7, PSMC1, PSMC2, PSMC3, PSMC4, PSMC5, PSMC6, PSMD1, PSMD11, PSMD12, PSMD13, PSMD14, PSMD2, PSMD3, PSMD6, PSMD7, PSMD8, RBX1, RCHY1, RPL10, RPL10A, RPL10L, RPL11, RPL12, RPL13, RPL13A, RPL14, RPL15, RPL17, RPL18, RPL18A, RPL19, RPL21, RPL22, RPL22L1, RPL23, RPL23A, RPL24, RPL26, RPL26L1, RPL27, RPL27A, RPL28, RPL29, RPL3, RPL30, RPL31, RPL32, RPL34, RPL35, RPL35A, RPL36, RPL36A, RPL36AL, RPL37, RPL37A, RPL38, RPL39, RPL39L, RPL3L, RPL4, RPL41, RPL5, RPL6, RPL7, RPL7A, RPL8, RPL9, RPLP0, RPLP1, RPLP2, RPS10, RPS11, RPS12, RPS13, RPS14, RPS15, RPS15A, RPS16, RPS17, RPS18, RPS19, RPS2, RPS20, RPS21, RPS23, RPS24, RPS25, RPS26, RPS27, RPS27A, RPS27L, RPS28, RPS29, RPS3, RPS3A, RPS4X, RPS4Y1, RPS4Y2, RPS5, RPS6, RPS7, RPS8, RPS9, RPSA, SEM1, TCF25, TRIP4, UBA52, UBB, UBC, UBE2D1, UBE2D2, UBE2D3, UFD1, V00589, VCP, X03205, ZNF598